A mathematical model

Component membrane
  values: V = -84.1638 mV, R = 8314.5 gas constant units, T = 310 kelvin, F = 96845 faradays constant units, Cm = 0.01 uF per mm2, stim_start = 100 ms, stim_end = 10100 ms, stim_period = 500 ms, stim_duration = 1 ms, stim_amplitude = 0.516289 uA per mm2
  I_stim = {stim_amplitude if time >= stim_start and time <= stim_end and time - stim_start - floor((time - stim_start) / stim_period) * stim_period <= stim_duration; otherwise 0}
  d(V)/dtime = (I_stim - (i_Na + i_Ca_L_Ca + i_Ca_L_K + i_K + i_NaCa + i_K1 + i_Kp + i_p_Ca + i_Na_b + i_Ca_b + i_NaK + i_ns_Ca)) / Cm
Component fast_sodium_current
  values: g_Na = 0.128 mS per mm2
  i_Na = g_Na * m^3 * h * j * (V - E_Na)
  E_Na = R * T / F * ln(Nao / Nai)
Component fast_sodium_current_m_gate
  values: m = 0.0328302
  alpha_m = 0.32 * (V + 47.13) / (1 - exp((-0.1) * (V + 47.13)))
  beta_m = 0.08 * exp((-V) / 11)
  d(m)/dtime = alpha_m * (1 - m) - beta_m * m
Component fast_sodium_current_h_gate
  values: h = 0.988354
  alpha_h = {0.135 * exp((80 + V) / (-6.8)) if V < -40; otherwise 0}
  beta_h = {3.56 * exp(0.079 * V) + 310000 * exp(0.35 * V) if V < -40; otherwise 1 / (0.13 * (1 + exp((V + 10.66) / (-11.1))))}
  d(h)/dtime = alpha_h * (1 - h) - beta_h * h
Component fast_sodium_current_j_gate
  values: j = 0.99254
  alpha_j = {((-127140) * exp(0.2444 * V) - 3.474e-05 * exp((-0.04391) * V)) * (V + 37.78) / (1 + exp(0.311 * (V + 79.23))) if V < -40; otherwise 0}
  beta_j = {0.1212 * exp((-0.01052) * V) / (1 + exp((-0.1378) * (V + 40.14))) if V < -40; otherwise 0.3 * exp((-2.535e-07) * V) / (1 + exp((-0.1) * (V + 32)))}
  d(j)/dtime = alpha_j * (1 - j) - beta_j * j
Component L_type_Ca_channel
  values: P_Ca = 3.375e-05 mm per ms, P_K = 1e-09 mm per ms, i_Ca_L_Ca_half = -0.00458 uA per mm2, O = 9.84546e-21, O_Ca = 0, a = 2, b = 2, g = 2 per ms, f = 0.3 per ms, g_ = 0 per ms, f_ = 0 per ms, omega = 0.01 per ms, C0 = 0.997208, C1 = 6.38897e-05, C2 = 1.535e-09, C3 = 1.63909e-14, C4 = 6.56337e-20, C_Ca0 = 0.00272826, C_Ca1 = 6.99215e-07, C_Ca2 = 6.71989e-11, C_Ca3 = 2.87031e-15, C_Ca4 = 4.59752e-20
  i_Ca_L_Ca = i_Ca_L_Ca_max * y * (O + O_Ca)
  i_Ca_L_K = p_k * y * (O + O_Ca) * V * F^2 / (R * T) * (Ki * exp(V * F / (R * T)) - Ko) / (exp(V * F / (R * T)) - 1)
  p_k = P_K / (1 + i_Ca_L_Ca_max / i_Ca_L_Ca_half)
  i_Ca_L_Ca_max = P_Ca * 4 * V * F^2 / (R * T) * (0.001 * exp(2 * V * F / (R * T)) - 0.341 * Cao) / (exp(2 * V * F / (R * T)) - 1)
  alpha = 0.4 * exp((V + 12) / 10)
  beta = 0.05 * exp((V + 12) / (-13))
  alpha_a = alpha * a
  beta_b = beta / b
  gamma = 0.1875 * Ca_SS / 1
  d(C0)/dtime = beta * C1 + omega * C_Ca0 - (4 * alpha + gamma) * C0
  d(C1)/dtime = 4 * alpha * C0 + 2 * beta * C2 + omega / b * C_Ca1 - (beta + 3 * alpha + gamma * a) * C1
  d(C2)/dtime = 3 * alpha * C1 + 3 * beta * C3 + omega / b^2 * C_Ca2 - (beta * 2 + 2 * alpha + gamma * a^2) * C2
  d(C3)/dtime = 2 * alpha * C2 + 4 * beta * C4 + omega / b^3 * C_Ca3 - (beta * 3 + alpha + gamma * a^3) * C3
  d(C4)/dtime = alpha * C3 + g * O + omega / b^4 * C_Ca4 - (beta * 4 + f + gamma * a^4) * C4
  d(O)/dtime = f * C4 - g * O
  d(C_Ca0)/dtime = beta_b * C_Ca1 + gamma * C0 - (4 * alpha_a + omega) * C_Ca0
  d(C_Ca1)/dtime = 4 * alpha_a * C_Ca0 + 2 * beta_b * C_Ca2 + gamma * a * C1 - (beta_b + 3 * alpha_a + omega / b) * C_Ca1
  d(C_Ca2)/dtime = 3 * alpha_a * C_Ca1 + 3 * beta_b * C_Ca3 + gamma * a^2 * C2 - (beta_b * 2 + 2 * alpha_a + omega / b^2) * C_Ca2
  d(C_Ca3)/dtime = 2 * alpha_a * C_Ca2 + 4 * beta_b * C_Ca4 + gamma * a^3 * C3 - (beta_b * 3 + alpha_a + omega / b^3) * C_Ca3
  d(C_Ca4)/dtime = alpha_a * C_Ca3 + g_ * O_Ca + gamma * a^4 * C4 - (beta_b * 4 + f_ + omega / b^4) * C_Ca4
  d(O_Ca)/dtime = f_ * C_Ca4 - g_ * O_Ca
Component L_type_Ca_channel_y_gate
  values: y = 0.998983
  d(y)/dtime = (y_infinity - y) / tau_y
  y_infinity = 1 / (1 + exp((V + 55) / 7.5)) + 0.1 / (1 + exp((-V + 21) / 6))
  tau_y = 20 + 600 / (1 + exp((V + 30) / 9.5))
Component time_dependent_potassium_current
  values: g_K_max = 0.001128 mS per mm2, P_NaK = 0.01833
  g_K = g_K_max * sqrt(Ko / 5.4)
  E_K = R * T / F * ln((Ko + P_NaK * Nao) / (Ki + P_NaK * Nai))
  i_K = g_K * Xi * X^2 * (V - E_K)
Component time_dependent_potassium_current_X_gate
  values: X = 0.000928836
  alpha_X = 7.19e-05 * (V + 30) / (1 - exp((-0.148) * (V + 30)))
  beta_X = 0.000131 * (V + 30) / (-1 + exp(0.0687 * (V + 30)))
  d(X)/dtime = alpha_X * (1 - X) - beta_X * X
Component time_dependent_potassium_current_Xi_gate
  Xi = 1 / (1 + exp((V - 56.26) / 32.1))
Component time_independent_potassium_current
  values: g_K1_max = 0.0075 mS per mm2
  g_K1 = g_K1_max * sqrt(Ko / 5.4)
  E_K1 = R * T / F * ln(Ko / Ki)
  i_K1 = g_K1 * K1_infinity * (V - E_K1)
Component time_independent_potassium_current_K1_gate
  alpha_K1 = 1.02 / (1 + exp(0.2385 * (V - E_K1 - 59.215)))
  beta_K1 = 0.49124 * (exp(0.08032 * (V + 5.476 - E_K1)) + exp(0.06175 * (V - (E_K1 + 594.31)))) / (1 + exp((-0.5143) * (V - E_K1 + 4.753)))
  K1_infinity = alpha_K1 / (alpha_K1 + beta_K1)
Component plateau_potassium_current
  values: g_Kp = 8.28e-05 mS per mm2
  E_Kp = E_K1
  Kp = 1 / (1 + exp((7.488 - V) / 5.98))
  i_Kp = g_Kp * Kp * (V - E_Kp)
Component Na_Ca_exchanger
  values: k_NaCa = 50 uA per mm2, K_mNa = 87.5 mM, K_mCa = 1.38 mM, k_sat = 0.1, eta = 0.35
  i_NaCa = k_NaCa * 1 / (K_mNa^3 + Nao^3) * 1 / (K_mCa + Cao) * 1 / (1 + k_sat * exp((eta - 1) * V * F / (R * T))) * (exp(eta * V * F / (R * T)) * Nai^3 * Cao - exp((eta - 1) * V * F / (R * T)) * Nao^3 * Cai)
Component sarcolemmal_calcium_pump
  values: K_mpCa = 0.0005 mM, I_pCa = 0.0115 uA per mm2
  i_p_Ca = I_pCa * Cai / (K_mpCa + Cai)
Component sodium_background_current
  values: g_Nab = 1.41e-05 mS per mm2
  E_NaN = E_Na
  i_Na_b = g_Nab * (V - E_NaN)
Component calcium_background_current
  values: g_Cab = 6.032e-05 mS per mm2
  E_CaN = R * T / (2 * F) * ln(Cao / Cai)
  i_Ca_b = g_Cab * (V - E_CaN)
Component sodium_potassium_pump
  values: I_NaK = 0.013 uA per mm2, K_mNai = 10 mM, K_mKo = 1.5 mM
  f_NaK = 1 / (1 + 0.1245 * exp((-0.1) * V * F / (R * T)) + 0.0365 * sigma * exp((-V) * F / (R * T)))
  sigma = 1 / 7 * (exp(Nao / 67.3) - 1)
  i_NaK = I_NaK * f_NaK * 1 / (1 + (K_mNai / Nai)^1.5) * Ko / (Ko + K_mKo)
Component non_specific_calcium_activated_current
  values: K_m_ns_Ca = 0.0012 mM, P_ns_Ca = 1.75e-09 mm per ms
  EnsCa = R * T / F * ln((Ko + Nao) / (Ki + Nai))
  VnsCa = V - EnsCa
  i_ns_Na = I_ns_Na * 1 / (1 + (K_m_ns_Ca / Cai)^3)
  i_ns_K = I_ns_K * 1 / (1 + (K_m_ns_Ca / Cai)^3)
  i_ns_Ca = i_ns_Na + i_ns_K
  I_ns_Na = P_ns_Ca * 1^2 * VnsCa * F^2 / (R * T) * (0.75 * Nai * exp(VnsCa * F / (R * T)) - 0.75 * Nao) / (exp(VnsCa * F / (R * T)) - 1)
  I_ns_K = P_ns_Ca * 1^2 * VnsCa * F^2 / (R * T) * (0.75 * Ki * exp(VnsCa * F / (R * T)) - 0.75 * Ko) / (exp(VnsCa * F / (R * T)) - 1)
Component calcium_subsystem
  values: Cai = 9.94893e-11 mM, Ca_SS = 0.000136058 mM, Am = 546.69 per mm, V_myo = 0.92, P_O1 = 0.00119168, P_O2 = 6.30613e-09, P_C1 = 0.762527, P_C2 = 0.236283, v1 = 1.8 per ms, v2 = 5.8e-05 per ms, v3 = 0.0018 mM per ms, nCa = 4, mCa = 3, k_a_plus = 1.215e+10 per mM4 per ms, k_a_minus = 0.1425 per ms, k_b_plus = 4.05e+07 per mM3 per ms, k_b_minus = 1.93 per ms, k_c_plus = 0.018 per ms, k_c_minus = 0.0008 per ms, k_htrpn_plus = 20 per mM per ms, k_htrpn_minus = 6.6e-05 per ms, k_ltrpn_plus = 40 per mM per ms, k_ltrpn_minus = 0.04 per ms, tau_tr = 34.48 ms, Ca_JSR = 1.17504 mM, Ca_NSR = 1.24389 mM, K_mup = 0.0005 mM, K_mCMDN = 0.00238 mM, K_mCSQN = 0.8 mM, tau_xfer = 3.125 ms, HTRPN_tot = 0.14 mM, LTRPN_tot = 0.07 mM, HTRPNCa = 0.13598 mM, LTRPNCa = 0.00635 mM, CSQN_tot = 15 mM, CMDN_tot = 0.05 mM
  V_SS = 5.828e-05 * V_myo
  V_NSR = 0.081 * V_myo
  V_JSR = 0.00464 * V_myo
  J_rel = v1 * RyR_open * (Ca_JSR - Ca_SS)
  RyR_open = P_O1 + P_O2
  d(P_C1)/dtime = (-k_a_plus) * Ca_SS^nCa * P_C1 + k_a_minus * P_O1
  d(P_O1)/dtime = k_a_plus * Ca_SS^nCa * P_C1 - (k_a_minus * P_O1 + k_b_plus * Ca_SS^mCa * P_O1 + k_c_plus * P_O1) + k_b_minus * P_O2 + k_c_minus * P_C2
  d(P_O2)/dtime = k_b_plus * Ca_SS^mCa * P_O1 - k_b_minus * P_O2
  d(P_C2)/dtime = k_c_plus * P_O1 - k_c_minus * P_C2
  J_leak = v2 * (Ca_NSR - Cai)
  J_up = v3 * Cai^2 / (K_mup^2 + Cai^2)
  J_tr = (Ca_NSR - Ca_JSR) / tau_tr
  J_xfer = (Ca_SS - Cai) / tau_xfer
  J_htrpn = k_htrpn_plus * Cai * (HTRPN_tot - HTRPNCa) - k_htrpn_minus * HTRPNCa
  J_ltrpn = k_ltrpn_plus * Cai * (LTRPN_tot - LTRPNCa) - k_ltrpn_minus * LTRPNCa
  J_trpn = J_htrpn + J_ltrpn
  d(HTRPNCa)/dtime = J_htrpn
  d(LTRPNCa)/dtime = J_ltrpn
  Bi = 1 / (1 + CMDN_tot * K_mCMDN / (K_mCMDN + Cai)^2)
  B_SS = 1 / (1 + CMDN_tot * K_mCMDN / (K_mCMDN + Ca_SS)^2)
  B_JSR = 1 / (1 + CSQN_tot * K_mCSQN / (K_mCSQN + Ca_JSR)^2)
  d(Cai)/dtime = Bi * (J_leak + J_xfer - (J_up + J_trpn + (i_Ca_b - 2 * i_NaCa + i_p_Ca) * Am / (2 * V_myo * F)))
  d(Ca_SS)/dtime = B_SS * (J_rel * V_JSR / V_SS - J_xfer * V_myo / V_SS - i_Ca_L_Ca * Am / (2 * V_SS * F))
  d(Ca_JSR)/dtime = B_JSR * (J_tr - J_rel)
  d(Ca_NSR)/dtime = (J_up - J_leak) * V_myo / V_NSR - J_tr * V_JSR / V_NSR
Component ionic_concentrations
  values: Nai = 10.2042 mM, Nao = 140 mM, Ki = 143.727 mM, Ko = 5.4 mM, Cao = 1.8 mM
  d(Nai)/dtime = (-(i_Na + i_Na_b + i_ns_Na + i_NaCa * 3 + i_NaK * 3)) * Am / (V_myo * F)
  d(Ki)/dtime = (-(i_Ca_L_K + i_K + i_K1 + i_Kp + i_ns_K + (-i_NaK) * 2)) * Am / (V_myo * F)
  d(Ko)/dtime = (i_Ca_L_K + i_K + i_K1 + i_Kp + i_ns_K + (-i_NaK) * 2) * Am / (V_myo * F)

This is Jafri-Rice-Winslow Ventricular Model 1998 (CellML model, repository ModelEngineering/ExplorerSB).

Publication: PMID 9512016

This model is known to run in both OpenCell and COR, and has been curated by Penny Noble of Oxford University. The units have been checked and they are consistent.
ABSTRACT: We construct a detailed mathematical model for Ca2+ regulation in the ventricular myocyte that includes novel descriptions of subcellular mechanisms based on recent experimental findings: 1) the Keizer-Levine model for the ryanodine receptor (RyR), which displays adaptation at elevated Ca2+; 2) a model for the L-type Ca2+ channel that inactivates by mode switching; and 3) a restricted subspace into which the RyRs and L-type Ca2+ channels empty and interact via Ca2+. We add membrane currents from the Luo-Rudy Phase II ventricular cell model to our description of Ca2+ handling to formulate a new model for ventricular action potentials and Ca2+ regulation. The model can simulate Ca2+ transients during an action potential similar to those seen experimentally. The subspace [Ca2+] rises more rapidly and reaches a higher level (10-30 microM) than the bulk myoplasmic Ca2+ (peak [Ca2+]i approximately 1 microM). Termination of sarcoplasmic reticulum (SR) Ca2+ release is predominately due to emptying of the SR, but is influenced by RyR adaptation. Because force generation is roughly proportional to peak myoplasmic Ca2+, we use [Ca2+]i in the model to explore the effects of pacing rate on force generation. The model reproduces transitions seen in force generation due to changes in pacing that cannot be simulated by previous models. Simulation of such complex phenomena requires an interplay of both RyR adaptation and the degree of SR Ca2+ loading. This model, therefore, shows improved behavior over existing models that lack detailed descriptions of subcellular Ca2+ regulatory mechanisms.
The original paper reference is cited below:
Cardiac Calcium Dynamics: The Roles of Ryanodine Receptor Adaptation and Sarcoplasmic Reticulum Load, M. Saleet Jafri, J. Jeremy Rice and Raimond L. Winslow, 1998, Biophysical Journal, 74, 1149-1168. PubMed ID: 9512016